Organism: Homo sapiens

Regulation collected from pathway and interaction resources:
- PAX6 (Paired box protein Pax-6) inhibits [this gene product] [SPIKE; PMID 12223410]

Intercellular roles and location: intracellular

Target: VAX1
Identifier: Q5SQQ9
Protein name: Ventral anterior homeobox 1